EC 6.1.1.4, leucine---tRNA ligase (SABIO-RK enzyme)
Other names: L-leucine:tRNALeu ligase (AMP-forming); leucyl-tRNA synthetase; leucyl-transfer ribonucleate synthetase; leucyl-transfer RNA synthetase; leucyl-transfer ribonucleic acid synthetase; leucine-tRNA synthetase; leucine translase
Class: Ligases > Forming carbon-oxygen bonds > Ligases forming aminoacyl-tRNA and related compounds

Reactions measured:
- ATP + L-Leucine + tRNA(Leu) <-> Diphosphate + AMP + L-Leucyl-tRNA(Leu)